Relations of Homo sapiens ATP(4-) in Recon X, through Pathway Commons
These relations were computed from reaction records, so a cited paper may support only one of the underlying steps.

ATP(4-) is produced from (15Z)-tetracosenoyl-CoA [PMID 15292367]; (4Z,7Z,10Z,13Z,16Z)-docosapentaenoyl-CoA [PMID 15292367]; (4Z,7Z,10Z,13Z,16Z,19Z)-docosahexaenoyl-CoA [PMID 15292367]; (5Z,8Z,11Z,14Z,17Z)-icosapentaenoyl-CoA [PMID 15292367]; (6Z,9Z,12Z,15Z)-octadecatetraenoyl-CoA [PMID 15292367]; (6Z,9Z,12Z,15Z,18Z)-tetracosapentaenoyl-CoA [PMID 15292367]; (6Z,9Z,12Z,15Z,18Z,21Z)-tetracosahexaenoyl-CoA [PMID 15292367]; (7Z,10Z,13Z,16Z,19Z)-docosapentaenoyl-CoA [PMID 15292367]; (9Z,12Z,15Z,18Z)-tetracosatetraenoyl-CoA [PMID 15292367]; (9Z,12Z,15Z,18Z,21Z)-Tetracosaheptaenoyl-CoA [PMID 15292367]; 1-phosphatidyl-1D-myo-inositol 3,4,5-trisphosphate(7-) [PMID 9211928, 10231032, 10358929, 11493657]; 1-phosphatidyl-1D-myo-inositol 3,5-bisphosphate(5-) [PMID 9043658, 9211928, 10231032, 10358929, 11493657]; 1-phosphatidyl-1D-myo-inositol 4,5-bisphosphate [PMID 7961848, 9043658, 9211928, 10358929, 11493657]; 1-phosphatidyl-1D-myo-inositol 5-phosphate(3-) [PMID 9211928, 10231032, 10358929, 11493657]; 10-formyltetrahydrofolate(2-) [PMID 12937168, 16171773, 19948730]; 2'-deoxycytosine 5'-monophosphate(2-) [PMID 265735, 9342341, 10387103, 12535661]; 3'-dephospho-CoA(2-); 3-phosphonato-D-glyceroyl phosphate(4-) [PMID 1278465, 3453121, 5009693, 6771269, 7391027]; 5-O-phosphonato-alpha-D-ribofuranosyl diphosphate(5-); 5-amino-1-(5-phosphonato-D-ribosyl)imidazol-3-ium [PMID 4084560]; 6-phosphonatooxy-D-gluconate [PMID 10978316]; ADP [PMID 195572, 8843353, 9099850, 9434148, 11485571, 15242782 and 1 more]; CDP(3-) [PMID 40615, 10215863, 10462544, 11912132, 17999954]; CTP(4-) [PMID 1851158, 7050910, 9099850, 9488696, 10799505, 11277919 and 3 more]; D-mannose 1,6-bisphosphate [PMID 10085245].
ATP(4-) is produced from Diphosphate; GDP(3-) [PMID 177353, 211390, 6248551, 8663313, 17727616]; GTP(4-) [PMID 1851158, 9099850, 9488696, 10799505, 11277919, 12972261 and 3 more]; ITP(3-) [PMID 9099850]; N(1)-(5-phospho-D-ribosyl)glycinamide(1-); N-[(R)-4-phosphonatopantothenoyl]-L-cysteinate(3-) [PMID 10625688, 13630913, 15105273, 15659606, 16040613]; N-phosphocreatinate(2-) [PMID 1917943, 2883200, 2914937, 3034271]; NAD(1-); P(1),P(4)-bis(5'-adenosyl) tetraphosphate(4-) [PMID 7767787, 9479504]; SAICAR(4-); UDP(3-) [PMID 40615, 10462544, 11912132, 17999954]; UTP(4-) [PMID 1851158, 9099850, 9488696, 10799505, 11277919, 12972261 and 2 more]; acetoacetyl-CoA(4-) [PMID 12623130]; adenosine 5'-monophosphate [PMID 438652, 6173037, 6639941, 8584017, 9784915, 10479480 and 10 more]; all-cis-icosa-8,11,14-trienoyl-CoA [PMID 15292367]; alpha-linolenoyl-CoA [PMID 9784915, 10479480, 15292367]; arachidonoyl-CoA(4-) [PMID 15292367]; carbamoyl phosphate(2-) [PMID 175068, 2893372, 3886433, 4347313, 7248316, 15897806]; chenodeoxycholoyl-CoA [PMID 438652, 6173037, 10749848, 10884298, 15026425]; choloyl-CoA(4-) [PMID 438652, 10749848, 10884298]; cobamamide [PMID 6313022, 12438653, 14633777]; coenzyme A(4-) [PMID 11980911]; dADP(3-) [PMID 211388, 2542324, 10215863, 11768308]; dATP(4-) [PMID 1851158, 6121703, 7050910, 8074691, 9099850, 9488696 and 5 more]; dCDP(3-) [PMID 40615, 10215863, 10462544, 11912132].
ATP(4-) is produced from dCTP [PMID 7050910, 9099850]; dGDP(3-) [PMID 177353, 211390, 6248551, 8663313]; dGTP [PMID 7050910, 9099850]; dITP(4-) [PMID 7050910, 9099850]; dTDP(3-) [PMID 18469, 17403938]; dTTP(4-) [PMID 1851158, 7050910, 9099850, 9488696, 10799505, 11277919 and 3 more]; dUDP(3-) [PMID 18469, 17999954]; dUTP [PMID 7050910, 9099850]; deamido-NAD(+) [PMID 12574164, 14516279]; deoxycholoyl-CoA(4-) [PMID 6639941]; gamma-linolenoyl-CoA(4-) [PMID 15292367]; glycolithocholate [PMID 11980911]; hexacosanoyl-CoA [PMID 15292367]; icosanoyl-CoA [PMID 15292367]; itaconyl-CoA(5-) [PMID 13783048]; lipoyl-AMP(1-) [PMID 10103005]; mesaconyl-CoA [PMID 13783048]; palmitoleoyl-CoA(4-) [PMID 8584017, 9784915, 10479480]; pantetheine 4'-phosphate(2-) [PMID 13163064, 15105273, 15659606]; phosphatidate(2-); phosphoenolpyruvate; phytanoyl-CoA(4-); propanoyl-AMP [PMID 1924964, 2009071, 2884217, 7341659, 10843999]; sedoheptulose 1,7-bisphosphate(4-) [PMID 4084320, 4272358]; succinyl-CoA(5-) [PMID 9765290, 9765291, 10727444, 13181903, 15234968, 15877282 and 1 more].
ATP(4-) is produced from taurolithocholate [PMID 11980911]; tetracosanoyl-CoA [PMID 15292367]; thioredoxin disulfide [PMID 6121703, 8074691]; trans-2-octadecenoyl-CoA [PMID 15292367]; trans-3-methylglutaconyl-CoA(5-) [PMID 11181649, 11406611]; triphosphate(5-) [PMID 6313022, 12438653, 14633777].
ATP(4-) is used to produce 3',5'-cyclic AMP(1-) [PMID 1427768, 1677768, 2001286, 2114169, 3104109, 6328915 and 33 more]; ADP [PMID 9099850, 15242782]; GTP(4-) [PMID 9099850, 15242782]; NADP(3-) [PMID 11594753, 23212377, 24847004]; adenosine 5'-monophosphate [PMID 8955160, 9676430]; hydrogenphosphate [PMID 10864948, 17662945]; proton.
ATP(4-) reacts with GDP(3-) [PMID 9099850, 15242782]; NAD(1-) [PMID 11594753, 23212377, 24847004]; water [PMID 8955160, 9676430, 17466261, 17662945].